Regulon: ModE regulon
Organism: Burkholderia cepacia AMMD
Source: RegPrecise 3
Regulator type: Transcription factor
Regulation mode: repressor (activator)
Size: 3 genes in 1 operons
Method: comparative genomics reconstruction; positions are relative to the first gene's start codon
Biological process: Molybdenum homeostasis
Effector: Molybdate
Regulator family: ModE
Regulator locus tag: Bamb_3225
Regulog: ModE - Burkholderia

Regulated operons:
Operon modA-modB-modC
  Site: CGTTATAACCTCCCCTATATTACG at -57 (score 5.9)
  modA (Bamb_3228): Molybdate ABC transporter, substrate-binding protein
  modB (Bamb_3227): Molybdate ABC transporter, permease protein
  modC (Bamb_3226): Molybdate ABC transporter, ATP-binding protein
